MNXR195092: dihydropyrimidinase

Reaction: Enzyme-inhibitor complex (MNXM1099741) = Dihydropyrimidinase (MNXM1137408) + myricetin (MNXM1936)
Not balanced or not checked.
Compounds:
- Enzyme-inhibitor complex (MNXM1099741; sabiorkM:30233)
- Dihydropyrimidinase (MNXM1137408; sabiorkM:31998)
- myricetin (MNXM1936; chebi:58395), C15H9O8, charge -1, SMILES O=C1C([O-])=C(C2=CC(O)=C(O)C(O)=C2)OC2=C1C(O)=CC(O)=C2
EC numbers: 3.5.2.2 (dihydropyrimidinase)

The same reaction in each source database:
- SABIO-RK 15698: Myricetin + Dihydropyrimidinase = Enzyme-inhibitor complex
